Glycan: LA-14-HP
KEGG glycan G00544
Also called: LA-15-HP; (GlcN)2 (P)1

## Properties
Mass: 420.3
Composition: (GlcN)2 (P)1

## Cross-references
CCSD
:
32581
32633
32913
37910
38224
46288
46295
46300
46304
46909
47351
47355
49206
GlyTouCan:
G86633LD
JCGGDB:
JCGG-STR028682
